Myosin light chain kinase family member 4 (gene MYLK4, UniProt Q86YV6, HMDBP09472, locus 6p25.2); also called SgK085, Sugen kinase 85

Organism: Homo sapiens
Type: enzyme
EC: 2.7.11.1
General function: Involved in protein serine/threonine kinase activity
Specific function: ATP + a protein = ADP + a phosphoprotein
Domains: Pkinase (PF00069)

Associated metabolites
Adenosine triphosphate; ADP

Gene Ontology
Function: protein serine/threonine kinase activity; protein kinase activity; binding; atp binding; adenyl ribonucleotide binding; adenyl nucleotide binding; purine nucleoside binding; nucleoside binding; kinase activity; transferase activity, transferring phosphorus-containing groups; transferase activity; catalytic activity
Process: cellular metabolic process; phosphorus metabolic process; phosphate metabolic process; phosphorylation; metabolic process; protein amino acid phosphorylation

References
PMID 14574404, PMID 15489334, PMID 17344846, PMID 12471243